LINC01480 (Homo sapiens): relations recorded in Comparative Toxicogenomics Database

LINC01480 is affected by benzo[a]pyrene [PMID 32234424]; hydroquinone [PMID 29221148].